st3gal3b (ZFIN:ZDB-GENE-050411-13)
Organism: Danio rerio
Type: Gene Ontology causal activity model

Annotated activities:
- st3gal3b has N-acetyllactosaminide alpha-2,3-sialyltransferase activity [PMID 15843597]